(1R-(exo,exo))-3-(4-fluorophenyl)-8-methyl-8- azabicyclo(3.2.1)octane-2-carboxylic acid, methyl ester
Homo sapiens, Comparative Toxicogenomics Database, MeSH C021279

(1R-(exo,exo))-3-(4-fluorophenyl)-8-methyl-8- azabicyclo(3.2.1)octane-2-carboxylic acid, methyl ester binds to protein:
- SLC6A3 (PMID 12064476)

Interactions in context:
- 1-Methyl-4-phenylpyridinium inhibits the reaction [(1R-(exo,exo))-3-(4-fluorophenyl)-8-methyl-8- azabicyclo(3.2.1)octane-2-carboxylic acid, methyl ester binds to SLC6A3 protein] (PMID 17250655)
- Cocaine promotes the reaction [(1R-(exo,exo))-3-(4-fluorophenyl)-8-methyl-8- azabicyclo(3.2.1)octane-2-carboxylic acid, methyl ester binds to SLC6A3 protein] (PMID 12064476, 16110277)
